Reaction: 2-methylpropanoyl-CoA + diphosphate + AMP = 2-methylpropanoate + ATP + CoA
Mass and charge balanced.
Compounds:
- 2-methylpropanoyl-CoA (MNXM1104531; chebi:57338), C25H38N7O17P3S, charge -4, SMILES CC(C)C(=O)SCCNC(=O)CCNC(=O)[C@H](O)C(C)(C)COP(=O)([O-])OP(=O)([O-])OC[C@H]1O[C@@H](N2C=NC3=C2N=CN=C3N)[C@H](O)[C@@H]1OP(=O)([O-])[O-]
- diphosphate (MNXM11; chebi:33019), HO7P2, charge -3, SMILES [H]OP(=O)([O-])OP(=O)([O-])[O-]
- AMP (MNXM728294; chebi:456215), C10H12N5O7P, charge -2, SMILES NC1=NC=NC2=C1N=CN2[C@@H]1O[C@H](COP(=O)([O-])[O-])[C@@H](O)[C@H]1O
- 2-methylpropanoate (MNXM1137660; chebi:48944), C4H7O2, charge -1, SMILES CC(C)C(=O)[O-]
- ATP (MNXM3; chebi:30616), C10H12N5O13P3, charge -4, SMILES NC1=NC=NC2=C1N=CN2[C@@H]1O[C@H](COP(=O)([O-])OP(=O)([O-])OP(=O)([O-])[O-])[C@@H](O)[C@H]1O
- CoA (MNXM727276; chebi:57287), C21H32N7O16P3S, charge -4, SMILES CC(C)(COP(=O)([O-])OP(=O)([O-])OC[C@H]1O[C@@H](N2C=NC3=C2N=CN=C3N)[C@H](O)[C@@H]1OP(=O)([O-])[O-])[C@@H](O)C(=O)NCCC(=O)NCCS

The same reaction in each source database:
- MetaCyc: ATP + isobutanoate + coenzyme A => diphosphate + AMP + isobutanoyl-CoA
- Rhea: 2-methylpropanoate + ATP + CoA = 2-methylpropanoyl-CoA + AMP + diphosphate
- ModelSEED: ATP + CoA + Isobutyrate = PPi + AMP + H+ + Isobutyryl-CoA
- VMH: ATP + Coenzyme A + Isobutyrate, 2-Methylpropanoate => Diphosphate + AMP + isobutyryl-CoA(4-)

Names: acetate--CoA ligase
EC numbers: 6.2.1.1 (acetate--CoA ligase)
Source identifiers: MetaCyc RXN-18447, Rhea 46176, ModelSEED rxn43693, VMH FACOALib
MetaNetX MNXR168818
